Reaction catalysed:
- [thioredoxin]-dithiol + NADP(+) = [thioredoxin]-disulfide + NADPH + H(+)
Rhea reactions: [thioredoxin]-dithiol + NADP(+) = [thioredoxin]-disulfide + NADPH + H(+) (RHEA:20345)
Cofactors recorded on its proteins: FAD (84)

Swiss-Prot proteins (96 in 75 organisms):
- Aliivibrio fischeri (Vibrio fischeri): trxB (P80892)
- Aquifex aeolicus (strain VF5): trxB (O66790)
- Arabidopsis thaliana (Mouse-ear cress): NTR1 (Q39243), NTR2 (Q39242), NTRC (O22229)
- Bacillus subtilis (strain 168): trxB (P80880)
- Borreliella burgdorferi (strain ATCC 35210 / DSM 4680 / CIP 102532 / B31) (Borrelia burgdorferi): trxB (P94284)
- Bos taurus (Bovine): SELENOT (A6QP01), TXNRD1 (O62768), TXNRD2 (Q9N2I8)
- Buchnera aphidicola subsp. Acyrthosiphon pisum (strain APS) (Acyrthosiphon pisum symbiotic bacterium): trxB (P57399)
- Buchnera aphidicola subsp. Baizongia pistaciae (strain Bp): trxB (Q89AJ2)
- Buchnera aphidicola subsp. Schizaphis graminum (strain Sg): trxB (P81433)
- Caenorhabditis elegans: selt-1.1 (Q9U3N5), selt-1.2 (Q19892), trxr-1 (Q17745)
- Candida glabrata (strain ATCC 2001 / BCRC 20586 / JCM 3761 / NBRC 0622 / NRRL Y-65 / CBS 138) (Yeast) (Nakaseomyces glabratus): TRR1 (Q6FR39)
- Chlamydia muridarum (strain MoPn / Nigg): trxB (Q9PKT7)
- Chlamydia pneumoniae (Chlamydophila pneumoniae): trxB (Q9Z8M4)
- Chlamydia trachomatis serovar D (strain ATCC VR-885 / DSM 19411 / UW-3/Cx): trxB (O84101)
- Coxiella burnetii (strain RSA 493 / Nine Mile phase I): trxB (P39916)
- Danio rerio (Zebrafish) (Brachydanio rerio): selenot1a (Q802F2), selenot1b (Q6PHY8)
- Debaryomyces hansenii (strain ATCC 36239 / CBS 767 / BCRC 21394 / JCM 1990 / NBRC 0083 / IGC 2968) (Yeast) (Torulaspora hansenii): TRR1 (Q6BIS1)
- Dictyostelium discoideum (Social amoeba): trrA (Q54UU8)
- Drosophila melanogaster (Fruit fly): PhLP3 (Q9VGV8), SelT (Q9VMV6), Trxr1 (P91938), Trxr2 (Q9VNT5)
- Emiliania huxleyi (Coccolithophore) (Pontosphaera huxleyi): SEP1 (B9A1H3)
- Eremothecium gossypii (strain ATCC 10895 / CBS 109.51 / FGSC 9923 / NRRL Y-1056) (Yeast) (Ashbya gossypii): TRR1 (Q75CM8)
- Escherichia coli (strain K12): trxB (P0A9P4)
- Escherichia coli O157:H7: trxB (P0A9P5)
- Gallus gallus (Chicken): SELENOT (Q5ZJN8)
- Haemophilus influenzae (strain ATCC 51907 / DSM 11121 / KW20 / Rd): trxB (P43788)
- Helicobacter pylori (strain ATCC 700392 / 26695) (Campylobacter pylori): trxB (P56431)
- Helicobacter pylori (strain J99 / ATCC 700824) (Campylobacter pylori J99): trxB (Q9ZL18)
- Homo sapiens (Human): SELENOT (P62341), TXNRD1 (Q16881), TXNRD2 (Q9NNW7), TXNRD3 (Q86VQ6)
- Kluyveromyces lactis (strain ATCC 8585 / CBS 2359 / DSM 70799 / NBRC 1267 / NRRL Y-1140 / WM37) (Yeast) (Candida sphaerica): TRR1 (Q6HA24)
- Listeria innocua serovar 6a (strain ATCC BAA-680 / CLIP 11262): trxB (Q928B5)
- Listeria monocytogenes serovar 1/2a (strain ATCC BAA-679 / EGD-e): trxB (O32823)
- Mus musculus (Mouse): Selenot (P62342), Txnrd1 (Q9JMH6), Txnrd2 (Q9JLT4), Txnrd3 (Q99MD6)
- Mycobacterium leprae (strain TN): trxB/A (P46843)
- Mycobacterium tuberculosis (strain ATCC 25618 / H37Rv): trxB (P9WHH1)
- Mycobacterium tuberculosis (strain CDC 1551 / Oshkosh): trxB (P9WHH0)
- Mycolicibacterium smegmatis (Mycobacterium smegmatis): trxB (O30973)
- Mycoplasmoides genitalium (strain ATCC 33530 / DSM 19775 / NCTC 10195 / G37) (Mycoplasma genitalium): trxB (P47348)
- Mycoplasmoides pneumoniae (strain ATCC 29342 / M129 / Subtype 1) (Mycoplasma pneumoniae): trxB (P75531)
- Mycoplasmopsis pulmonis (strain UAB CTIP) (Mycoplasma pulmonis): trxB (Q98PK9)
- Neurospora crassa (strain ATCC 24698 / 74-OR23-1A / CBS 708.71 / DSM 1257 / FGSC 987): cys-9 (P51978)
- Oryza sativa subsp. japonica (Rice): Os06g0327300 (Q69PS6), NTRB (Q6ZFU6), Os07g0657900 (Q70G58)
- Penicillium chrysogenum (Penicillium notatum): TRR1 (P43496)
- Peptoclostridium acidaminophilum (Eubacterium acidaminophilum): trxB (P50971)
- Peptoclostridium litorale (Clostridium litorale): trxB (P52213)
- Plasmodium falciparum (isolate 3D7): TRXR (P61076)
- Plasmodium falciparum (isolate FCH-5): TRXR (Q25861)
- Pneumocystis carinii: TRR1 (Q7Z7S3)
- Pneumocystis jirovecii (Human pneumocystis pneumonia agent): TRR1 (Q8J0U0)
- Pongo abelii (Sumatran orangutan) (Pongo pygmaeus abelii): TXNRD1 (Q5NVA2)
- Rattus norvegicus (Rat): Selenot (Q1H5H1), Txnrd1 (O89049), Txnrd2 (Q9Z0J5)
- Rickettsia bellii (strain RML369-C): trxB (Q1RJD8)
- Rickettsia conorii (strain ATCC VR-613 / Malish 7): trxB (Q92I02)
- Rickettsia felis (strain ATCC VR-1525 / URRWXCal2) (Rickettsia azadi): trxB (Q4ULP1)
- Rickettsia prowazekii (strain Madrid E): trxB (Q9ZD97)
- Rickettsia typhi (strain ATCC VR-144 / Wilmington): trxB (Q68WT3)
- Saccharomyces cerevisiae (strain ATCC 204508 / S288c) (Baker's yeast): TRR1 (P29509), TRR2 (P38816)
- Schizosaccharomyces pombe (strain 972 / ATCC 24843) (Fission yeast): trr1 (Q92375)
- Spironucleus barkhanus (Flagellated protozoan): TRXB (Q8T6Z1)
- Staphylococcus aureus (strain COL): trxB (Q5HHQ4)
- Staphylococcus aureus (strain MRSA252): trxB (Q6GIM7)
- Staphylococcus aureus (strain MSSA476): trxB (Q6GB66)
- Staphylococcus aureus (strain MW2): trxB (P66011)
- Staphylococcus aureus (strain Mu50 / ATCC 700699): trxB (P66010)
- Staphylococcus aureus (strain N315): trxB (P99101)
- Staphylococcus epidermidis (strain ATCC 12228 / FDA PCI 1200): trxB (Q8CPY8)
- Staphylococcus epidermidis (strain ATCC 35984 / DSM 28319 / BCRC 17069 / CCUG 31568 / BM 3577 / RP62A): trxB (Q5HQW4)
- Streptomyces clavuligerus: trxB (Q05741)
- Streptomyces coelicolor (strain ATCC BAA-471 / A3(2) / M145): trxB (P52215)
- Sus scrofa (Pig): TXNRD1 (Q9MYY8)
- Treponema pallidum (strain DSM 117211 / Nichols): trxB (O83790)
- Trichophyton mentagrophytes (strain ATCC MYA-4681 / CBS 112371) (Arthroderma benhamiae): ARB_06224 (D4APQ6)
- Ureaplasma parvum serovar 3 (strain ATCC 700970): trxB (Q9PR71)
- Vibrio cholerae serotype O1 (strain ATCC 39315 / El Tor Inaba N16961): trxB (Q9KSS4)
- Xenopus tropicalis (Western clawed frog) (Silurana tropicalis): selenot (Q6PBD1)
- Yarrowia lipolytica (strain CLIB 122 / E 150) (Yeast) (Candida lipolytica): TRR1 (Q6C7L4)

This is EC 1.8.1.9, thioredoxin-disulfide reductase (NADPH).
Other names: NADPH:oxidized thioredoxin oxidoreductase; NADPH--thioredoxin reductase; NADP--thioredoxin reductase; thioredoxin reductase (NADPH)
Class: Oxidoreductases (EC 1.-.-.-) > Acting on a sulfur group of donors (EC 1.8.-.-) > With NAD(+) or NADP(+) as acceptor (EC 1.8.1.-)
Comments:
- A flavoprotein (FAD).
- The enzyme restores the activity of thioredoxin by reducing an internal disulfide bridge. cf. EC 1.8.98.8.
- Formerly EC 1.6.4.5.
